Caption: Identified metabolites clusters. Overview of the metabolites identified by 1H-nuclear magnetic resonance organized by metabolic pathway and colored by cluster. Abbreviations: TMA, trimethylamine; TMAO, trimethylamine N-oxide; DMA, NN-dimethylamine; THF, tetrahydrofolate; IMP, inosine monophosphate
Paper: Serum metabolomic profiling predicts synovial gene expression in rheumatoid arthritis. Rekha Narasimhan, et al. Arthritis Res Ther. 2018;20:164. PMC6091066, Fig. 4
Pathway figure: Identified metabolites clusters
